# Fe(3+) dicitrate transport system permease protein fecD (fecD, b4288, UniProt P15029); also called Iron(III) dicitrate transport system permease protein fecD

Organism: Escherichia coli K-12 MG1655
Location: Cell inner membrane; Multi-pass membrane protein
General function: Involved in transporter activity
Specific function: Part of the binding-protein-dependent transport system for citrate-dependent Fe(3+). Probably responsible for the translocation of the substrate across the membrane

## Metabolites
Adenosine triphosphate; ADP; Citric acid; Fe(III)dicitrate; Fe3+; Hydrogen ion; Phosphate; Water

## Gene Ontology
Component: cell part; membrane
Function: transporter activity
Process: establishment of localization; transport

## References
PMID 9278503, PMID 7610040, PMID 15919996, PMID 16738553, PMID 2651410